RHEA:72615: L-alanyl-L-valine(out) + H(+)(out) = L-alanyl-L-valine(in) + H(+)(in)

Left side:
- L-alanyl-L-valine [Ala-Val zwitterion] (outside): CHEBI:192471; formula C8H16N2O3, charge 0; SMILES CC(C)[C@H](NC(=O)[C@H](C)[NH3+])C(=O)[O-]
- H(+) [hydron] (outside): CHEBI:15378; formula H, charge 1; SMILES [H+]
Right side:
- L-alanyl-L-valine [Ala-Val zwitterion] (inside): CHEBI:192471; formula C8H16N2O3, charge 0; SMILES CC(C)[C@H](NC(=O)[C@H](C)[NH3+])C(=O)[O-]
- H(+) [hydron] (inside): CHEBI:15378; formula H, charge 1; SMILES [H+]
Reaction SMILES (left to right): CC(C)[C@H](NC(=O)[C@H](C)[NH3+])C(=O)[O-].[H+]>>CC(C)[C@H](NC(=O)[C@H](C)[NH3+])C(=O)[O-].[H+]
Status: approved, transport across a membrane, chemically balanced.
Specific form of: a dipeptide(out) + H(+)(out) = a dipeptide(in) + H(+)(in) (RHEA:64392)

Enzymes curated in Swiss-Prot (5 proteins, 5 organisms):
- Homo sapiens (Human): SLC15A1, Solute carrier family 15 member 1 (P46059; physiological direction left-to-right; experimental; PMID:8914574)
- Canis lupus familiaris (Dog) (Canis familiaris): SLC15A1, Solute carrier family 15 member 1 (Q8WMX5; physiological direction left-to-right; by similarity)
- Mus musculus (Mouse): Slc15a1, Solute carrier family 15 member 1 (Q9JIP7; physiological direction left-to-right; by similarity)
- Oryctolagus cuniculus (Rabbit): SLC15A1, Solute carrier family 15 member 1 (P36836; physiological direction left-to-right; by similarity)
- Rattus norvegicus (Rat): Slc15a1, Solute carrier family 15 member 1 (P51574; physiological direction left-to-right; by similarity)

Literature: PMID:9755050
